Reaction: Fumarate + 2-Methylnaphthalene <-> Naphthyl-2-methyl-succinic acid (SABIO-RK)
Pathways: Degradation of aromatic compounds; Microbial metabolism in diverse environments; Naphthalene degradation
KEGG Reaction: R06903